Pathway figure: Differences in the cell cycle machinery of B cells (a) and undifferentiated embryonic stem (ES) cells (b)
Paper: The cell cycle as a brake for β-cell regeneration from embryonic stem cells. Ahmed El-Badawy, et al. Stem Cell Res Ther. 2016;7:9. PMC4711007, F1

Caption: Differences in the cell cycle machinery of β cells (a) and undifferentiated embryonic stem (ES) cells (b). The cell cycle of ES cells is shortened relative to that of β cells. An abbreviated G1 phase is responsible for the difference in cell cycle length. a In β cells, mitogen signaling through the mitogen-activated protein kinase (MAPK) pathway activates CDK4–cyclin D kinase activity, thus hypophosphorylating retinoblastoma protein (pRB), which then leads to release of E2F, allowing it to activate transcription of genes necessary in the progression of the cell cycle. b In ES cells, mitogen signaling through the MAPK pathway seems to be irrelevant in the progression of cell cycle. Cyclin E–CDK2 expression is cell cycle-independent and constitutively active throughout the cell cycle, which allows the transition of ES cells from M phase directly to late G1. The resulting absence of the cyclin D-dependent early G1 phase shortens the G1 phase and the entire cell cycle. In beta cells, cyclin D–CDK4 is highly active but cyclin E–CDK2 is absent, making the cell cycle between these two cells highly different
